A lipid-related gene of Arabidopsis thaliana (LIPID MAPS Proteome Database).

GO function: hydrolase activity (IEA)
GO process: lipid metabolic process (IEA)
Domains: Alpha/Beta hydrolase fold; Fungal lipase-like domain

The entry described above is AT2G42450, alpha/beta-Hydrolases superfamily protein (Arabidopsis thaliana).